Reaction catalysed:
- (2E,6E)-farnesyl diphosphate = alpha-zingiberene + diphosphate
Rhea reactions: (2E,6E)-farnesyl diphosphate = alpha-zingiberene + diphosphate (RHEA:28643)
Cofactors recorded on its proteins: Mg(2+) (4), Mn(2+) (4)
Pathways recorded on its proteins:
- Secondary metabolite biosynthesis; terpenoid biosynthesis (4)

Swiss-Prot proteins (4 in 4 organisms):
- Arabidopsis thaliana (Mouse-ear cress): BS (Q4KSH9)
- Ocimum basilicum (Sweet basil): ZIS (Q5SBP4)
- Sorghum bicolor (Sorghum) (Sorghum vulgare): TPS1 (C5YHH7)
- Zea mays (Maize): TPS10 (Q2NM15)

This is EC 4.2.3.65, zingiberene synthase.
Other names: alpha-zingiberene synthase; ZIS
Class: Lyases (EC 4.-.-.-) > Carbon-oxygen lyases (EC 4.2.-.-) > Acting on phosphates (EC 4.2.3.-)
Comments:
- Formerly EC 4.2.3.n12.
